Caption: Pathways regulating contractile process of a pericyte around a capillary in the brain. Amyloid beta (Aβ) generates reactive oxygen species (ROS) (via NOX4), which evoke the release of endothelin (ET)-1, which can activate contraction by binding to ETA. These lead to the release of Ca2+, which evokes contraction of pericytes and brain capillaries, which leads to a decrease of the glucose and oxygen supply to the brain tissue. This pathway can be inhibited by blocking NOX4 with GKT137831 (GKT), blocking ETA receptors with BQ-123, and blocking the ET-evoked contraction by C-type natriuretic peptide (CNP).
Paper: New Insights Into the Pathogenesis of Alzheimer's Disease. Liyuan Fan, et al. Front Neurol. 2019;10:1312. PMC6965067, F4
Pathway figure: Pathways regulating contractile process of a pericyte around a capillary in the brain
